Induction of various signaling cascades and their interactions under heavy metal stress
Oxidative and genotoxic damages in plants in response to heavy metal stress and maintenance of genome stability. Subhajit Dutta, et al. Plant Signal Behav. 2018;13(8):e1460048. PMC6149466, Figure 2

Induction of various signaling cascades and their interactions under heavy metal stress. Schematic diagram showing the heavy metal stress and subsequent oxidative damage mediated activation of different interlinked signaling networks, including the calmodulin pathway, hormonal and MAP kinase signaling cascades for regulation of expression the target stress responsive genes associated with plant response for heavy metal stress adaptation. EIN2 – ethylene-insensitive protein 2, ETR1 – ethylene receptor 1, ERF – ethylene response factor, SA – salicylic acid, JA – jasmonic acid, JAZ – JASMONATE-ZIM DOMAIN, NPR1 – natriuretic peptide receptor 1. Blunt end arrows indicate inhibition.

Automatic matches of the figure's words to Homo sapiens gene names (unchecked): MAP2K3, MAP2K5, PIK3R4, PIK3CA, MAP2K6, NCF2, NCF4, PIK3CB, PIK3CD, DUOX1, RAC1, NCF1, NOX5, PIK3R6, PIK3R5, MAP2K4, CYBA, MAPK1, MAPK3, MAPK8, PIK3CG, PIK3R3, ERF, MECR, ZNF346, MAPK11, MAPK14, MAP2K7, MAPK12, MAPK9, CYBB, NOX1, NOX4, NOX3, MAPK10, MAPK13, DUOX2
